# FadR regulon

Organism: Haemophilus somnus 2336
Source: RegPrecise 3
Regulator type: Transcription factor
Regulation mode: repressor (activator)
Size: 4 genes in 3 operons
Method: comparative genomics reconstruction; positions are relative to the first gene's start codon

Regulated operons:
Operon fadL-fadL
  Site: AACTGATCTGACCTCTT at -105 (score 6)
  fadL (HSM_0477): Long-chain fatty acid transport protein
  fadL (HSM_0476): Long-chain fatty acid transport protein
Operon fadL
  Site: TACTAATCCGACCACTT at -163 (score 4.5)
  fadL (HSM_1266): Long-chain fatty acid transport protein
Operon fabA
  Site: GACTGCTCCGATAAGTT at -212 (score 4.2)
  fabA (HSM_1385): 3-hydroxydecanoyl-[acyl-carrier-protein] dehydratase (EC 4.2.1.60)

Biological process: Fatty acid degradation
Effector: Palmitoyl-CoA; Oleoyl-CoA
Regulator family: GntR/Others
Regulator locus tag: HSM_0971
Regulog: FadR - Pasteurellales
